Pathway figure: Molecular pathway analysis of regulated membrane protein changes in RLSCs as they undergo hepatocytic differentiation
Paper: SILAC labeling coupled to shotgun proteomics analysis of membrane proteins of liver stem/hepatocyte allows to candidate the inhibition of TGF-beta pathway as causal to differentiation. Claudia Montaldo, et al. Proteome Sci. 2014;12:15-15. PMC4007997, F4
Possible Homo sapiens genes, matched automatically to the figure's text: LGALS2, ANXA13, NSDHL, LGALS4, CDH17, JUP, EZR, ENO1, FBLIM1, TES, VIM, RPSA

Caption: Molecular pathway analysis of regulated membrane protein changes in RLSCs as they undergo hepatocytic differentiation. The shown network (Network 1) reveals protein interactions involved in cell-to-cell signaling and interaction, tissue development and cellular movement processes. Red represents an increase in protein expression, whereas green represents a decrease in expression level; the color intensity represents the degree of abundance change. A solid line indicates a direct interaction, and a dashed line indicates an indirect interaction.
